# Fenbufen Predicted Metabolism Pathway (SMP0174808)

Organism: Homo sapiens
Category: Metabolic

## Description
Metabolites of Fenbufen are predicted with biotransformer.

## Proteins
Cytochrome P450 3A4 (CYP3A4, P08684)

## Compounds and other labels in the diagram
Liver

## References
PMID 35536252, PMID 11181494, PMID 3460094, PMID 3267210